A compound

Properties:
Formula: C12H13NO2
Exact mass: 203.0946
Mol weight: 203.24

Name of this compound: Shihunine
KEGG compound C10615

Cross-references:
CAS: 4031-12-3
PubChem: 12798
ChEBI: 9132
KNApSAcK: C00002361
NIKKAJI: J13.508I
